13-Dihydrocarminomycin
KEGG compound C12431

Properties
Formula: C26H29NO10
Exact mass: 515.1791
Mol weight: 515.51

Reactions
13-Deoxycarminomycin + NADPH + H+ + Oxygen <=> 13-Dihydrocarminomycin + NADP+ + H2O (R06691, EC 1.14.13.181)
13-Dihydrocarminomycin + NADPH + H+ + Oxygen <=> Carminomycin + NADP+ + 2 H2O (R06692, EC 1.14.13.181)

Pathways
Biosynthesis of type II polyketide products (map01057)
Biosynthesis of secondary metabolites (map01110)

Classification
Lipids > PK  Polyketides > PK13 Aromatic polyketides > PK1305 Anthracyclinones

Cross-references
CAS: 62182-86-9
PubChem: 582821
ChEBI: 31058
NIKKAJI: J19.330E
